DUMP biosynthesis in Chloroherpeton thalassium (strain ATCC 35110 / GB-78)

Class: Pyrimidine metabolism

Sub-pathway: dUMP from dCTP (dUTP route)
Step 2 of 2: Deoxyuridine 5'-triphosphate nucleotidohydrolase, gene dut (Ctha_0713), UniProt B3QW69, EC 3.6.1.23
  dUTP + H2O = dUMP + diphosphate + H(+) [RHEA:10248]
  Cofactors: Mg(2+)
  Evidence for the pathway: by sequence model
